14-3-3 protein beta/alpha (gene YWHAB, UniProt P31946, HMDBP09171, locus 20q13.1); also called 14-3-3 protein beta/alpha, N-terminally processed, KCIP-1, Protein 1054, Protein kinase C inhibitor protein 1

Organism: Homo sapiens
Type: enzyme
Location: Cytoplasm; Melanosome
General function: Involved in protein domain specific binding
Specific function: Adapter protein implicated in the regulation of a large spectrum of both general and specialized signaling pathway. Binds to a large number of partners, usually by recognition of a phosphoserine or phosphothreonine motif. Binding generally results in the modulation of the activity of the binding partner. Negative regulator of osteogenesis
Domains: 14-3-3 (PF00244)

Associated metabolites
Sepiapterin; Zolpidem; Cyclin D1

Gene Ontology
Function: protein domain specific binding; binding; protein binding

References
PMID 14702039, PMID 15489334, PMID 19608861, PMID 19413330, PMID 11780052, PMID 17081065, PMID 12665801, PMID 17717073, PMID 19172738, PMID 15454081, PMID 8515476, PMID 15159416, PMID 17974916, PMID 17085597